Silymarin (part 3 of 3)
Rattus norvegicus, Comparative Toxicogenomics Database, MeSH D012838

- Silymarin inhibits the reaction [[[Cadmium Chloride co-treated with Cadmium] affects triglyceride metabolic process] which results in increased abundance of Triglycerides], in Serum (PMID 36718047)
